MNXR197579: reaction in the MetaNetX namespace

Reaction: 2 2,3,6-trihydroxypyridine + 2 O2 = (E)-2,2',5,5'-tetrahydroxy-6H,6'H-(3,3'-bipyridinylidene)-6,6'-dione + 2 H(+) + 2 H2O2
Mass and charge balanced.
Compounds:
- 2,3,6-trihydroxypyridine (MNXM1364773; chebi:16683), C5H5NO3, charge 0, SMILES OC1=NC(O)=C(O)C=C1
- O2 (MNXM735438; chebi:15379), O2, charge 0, SMILES O=O
- (E)-2,2',5,5'-tetrahydroxy-6H,6'H-(3,3'-bipyridinylidene)-6,6'-dione (MNXM1372589; chebi:64998), C10H4N2O6, charge -2, SMILES O=C1N=C([O-])/C(=C2\C=C(O)C(=O)N=C2[O-])C=C1O
- H(+) (MNXM1; mnx:PROTON), H, charge 1, SMILES [H+]
- H2O2 (MNXM732620; chebi:16240), H2O2, charge 0, SMILES [H]OO[H]

The same reaction in each source database:
- KEGG R07948: 2 2,3,6-Trihydroxypyridine + 2 Oxygen <=> Blue pigment + 2 Hydrogen peroxide
